Malonyl-CoA biosynthesis in Staphylococcus aureus (strain N315)

Class: Lipid metabolism

Sub-pathway: malonyl-CoA from acetyl-CoA
Step 1 of 1: Acetyl-coenzyme A carboxylase carboxyl transferase subunit alpha, gene accA (SA1522), UniProt Q7A558, EC 2.1.3.15
  N(6)-carboxybiotinyl-L-lysyl-[protein] + acetyl-CoA = N(6)-biotinyl-L-lysyl-[protein] + malonyl-CoA [RHEA:54728]
  Location: Cytoplasm
  Evidence for the pathway: by sequence model
Step 1 of 1: Acetyl-coenzyme A carboxylase carboxyl transferase subunit beta, gene accD (SA1523), UniProt Q7A557, EC 2.1.3.15
  N(6)-carboxybiotinyl-L-lysyl-[protein] + acetyl-CoA = N(6)-biotinyl-L-lysyl-[protein] + malonyl-CoA [RHEA:54728]
  Cofactors: Zn(2+)
  Location: Cytoplasm
  Evidence for the pathway: by sequence model
